L-arginine degradation via ADI pathway in Salmonella arizonae (strain ATCC BAA-731 / CDC346-86 / RSK2980)

Class: Amino-acid degradation

Sub-pathway: carbamoyl phosphate from L-arginine
Step 1 of 2: Arginine deiminase, gene arcA (SARI_03184), UniProt A9MEV5, EC 3.5.3.6
  L-arginine + H2O = L-citrulline + NH4(+) [RHEA:19597]
  Location: Cytoplasm
  Evidence for the pathway: by sequence model
